Deacylation: reactions of human microbiome metabolites

Source: MiMeDB, the Microbial Metabolites Database

Reactions (main precursor => main product)
CL(18:0/10:0/18:0/10:0) => 2-MLCL(18:0/0:0/18:0/10:0); enzyme: Cardiolipin-specific deacylase 1, mitochondrial; found in 2 microbes, among them Saccharomyces cerevisiae, Schizosaccharomyces pombe; source RHEA
CL(18:0/12:0/12:0/12:0) => 2-MLCL(18:0/0:0/12:0/12:0); enzyme: Cardiolipin-specific deacylase 1, mitochondrial; found in 2 microbes, among them Saccharomyces cerevisiae, Schizosaccharomyces pombe; source RHEA
CL(18:0/12:0/18:0/12:0) => 2-MLCL(18:0/0:0/18:0/12:0); enzyme: Cardiolipin-specific deacylase 1, mitochondrial; found in 2 microbes, among them Saccharomyces cerevisiae, Schizosaccharomyces pombe; source RHEA
CL(18:0/14:0/18:0/14:0) => 2-MLCL(18:0/0:0/18:0/14:0); enzyme: Cardiolipin-specific deacylase 1, mitochondrial; found in 2 microbes, among them Saccharomyces cerevisiae, Schizosaccharomyces pombe; source RHEA
CL(18:0/15:0/18:0/15:0) => 2-MLCL(18:0/0:0/18:0/15:0); enzyme: Cardiolipin-specific deacylase 1, mitochondrial; found in 2 microbes, among them Saccharomyces cerevisiae, Schizosaccharomyces pombe; source RHEA
CL(18:0/16:0/18:0/16:0) => 2-MLCL(18:0/0:0/18:0/16:0); enzyme: Cardiolipin-specific deacylase 1, mitochondrial; found in 2 microbes, among them Saccharomyces cerevisiae, Schizosaccharomyces pombe; source RHEA
CL(18:0/16:1(9Z)/18:0/16:1(9Z)) => 2-MLCL(18:0/0:0/18:0/16:1(9Z)); enzyme: Cardiolipin-specific deacylase 1, mitochondrial; found in 2 microbes, among them Saccharomyces cerevisiae, Schizosaccharomyces pombe; source RHEA
CL(18:0/18:0/18:0/18:0) => 2-MLCL(18:0/0:0/18:0/18:0); enzyme: Cardiolipin-specific deacylase 1, mitochondrial; found in 2 microbes, among them Saccharomyces cerevisiae, Schizosaccharomyces pombe; source RHEA
CL(18:0/18:0/18:0/18:1(11Z)) => 2-MLCL(18:0/18:1(11Z)/18:0/0:0); enzyme: Cardiolipin-specific deacylase 1, mitochondrial; found in 2 microbes, among them Saccharomyces cerevisiae, Schizosaccharomyces pombe; source RHEA
CL(18:0/18:0/18:0/18:1(9Z)) => 2-MLCL(18:0/0:0/18:0/18:1(9Z)); enzyme: Cardiolipin-specific deacylase 1, mitochondrial; found in 2 microbes, among them Saccharomyces cerevisiae, Schizosaccharomyces pombe; source RHEA
CL(18:0/18:1(11Z)/18:0/18:1(11Z)) => 2-MLCL(18:0/0:0/18:0/18:1(11Z)); enzyme: Cardiolipin-specific deacylase 1, mitochondrial; found in 2 microbes, among them Saccharomyces cerevisiae, Schizosaccharomyces pombe; source RHEA
CL(18:0/18:1(11Z)/18:0/18:1(9Z)) => 2-MLCL(18:0/18:1(11Z)/18:0/0:0); enzyme: Cardiolipin-specific deacylase 1, mitochondrial; found in 2 microbes, among them Saccharomyces cerevisiae, Schizosaccharomyces pombe; source RHEA
CL(18:0/18:1(11Z)/18:1(11Z)/18:1(11Z)) => 2-MLCL(18:0/0:0/18:1(11Z)/18:1(11Z)); enzyme: Cardiolipin-specific deacylase 1, mitochondrial; found in 2 microbes; source RHEA
CL(18:0/18:1(11Z)/18:1(11Z)/18:1(9Z)) => 2-MLCL(18:0/0:0/18:1(11Z)/18:1(9Z)); enzyme: Cardiolipin-specific deacylase 1, mitochondrial; found in 2 microbes, among them Saccharomyces cerevisiae, Schizosaccharomyces pombe; source RHEA
CL(18:0/18:1(11Z)/18:1(9Z)/18:1(11Z)) => 2-MLCL(18:0/0:0/18:1(9Z)/18:1(11Z)); enzyme: Cardiolipin-specific deacylase 1, mitochondrial; found in 2 microbes, among them Saccharomyces cerevisiae, Schizosaccharomyces pombe; source RHEA
CL(18:0/18:1(11Z)/18:1(9Z)/18:1(9Z)) => 2-MLCL(18:0/0:0/18:1(9Z)/18:1(9Z)); enzyme: Cardiolipin-specific deacylase 1, mitochondrial; found in 2 microbes, among them Saccharomyces cerevisiae, Schizosaccharomyces pombe; source RHEA
CL(18:0/18:1(9Z)/18:0/18:1(11Z)) => 2-MLCL(18:0/18:1(11Z)/18:0/0:0); enzyme: Cardiolipin-specific deacylase 1, mitochondrial; found in 2 microbes, among them Saccharomyces cerevisiae, Schizosaccharomyces pombe; source RHEA
CL(18:0/18:1(9Z)/18:0/18:1(9Z)) => 2-MLCL(18:0/0:0/18:0/18:1(9Z)); enzyme: Cardiolipin-specific deacylase 1, mitochondrial; found in 2 microbes, among them Saccharomyces cerevisiae, Schizosaccharomyces pombe; source RHEA
CL(18:0/18:1(9Z)/18:1(11Z)/18:1(11Z)) => 2-MLCL(18:0/0:0/18:1(11Z)/18:1(11Z)); enzyme: Cardiolipin-specific deacylase 1, mitochondrial; found in 2 microbes, among them Saccharomyces cerevisiae, Schizosaccharomyces pombe; source RHEA
CL(18:0/18:1(9Z)/18:1(11Z)/18:1(9Z)) => 2-MLCL(18:0/0:0/18:1(11Z)/18:1(9Z)); enzyme: Cardiolipin-specific deacylase 1, mitochondrial; found in 2 microbes, among them Saccharomyces cerevisiae, Schizosaccharomyces pombe; source RHEA
CL(18:0/18:1(9Z)/18:1(9Z)/18:1(11Z)) => 2-MLCL(18:0/0:0/18:1(9Z)/18:1(11Z)); enzyme: Cardiolipin-specific deacylase 1, mitochondrial; found in 2 microbes, among them Saccharomyces cerevisiae, Schizosaccharomyces pombe; source RHEA
CL(18:0/18:1(9Z)/18:1(9Z)/18:1(9Z)) => 2-MLCL(18:0/0:0/18:1(9Z)/18:1(9Z)); enzyme: Cardiolipin-specific deacylase 1, mitochondrial; found in 2 microbes, among them Saccharomyces cerevisiae, Schizosaccharomyces pombe; source RHEA
CL(18:0/19:1(9Z)/18:0/19:1(9Z)) => 2-MLCL(18:0/0:0/18:0/19:1(9Z)); enzyme: Cardiolipin-specific deacylase 1, mitochondrial; found in 2 microbes, among them Saccharomyces cerevisiae, Schizosaccharomyces pombe; source RHEA
CL(18:1(11Z)/10:0/10:0/10:0) => 2-MLCL(18:1(11Z)/0:0/10:0/10:0); enzyme: Cardiolipin-specific deacylase 1, mitochondrial; found in 2 microbes, among them Saccharomyces cerevisiae, Schizosaccharomyces pombe; source RHEA
CL(18:1(11Z)/12:0/12:0/12:0) => 2-MLCL(18:1(11Z)/0:0/12:0/12:0); enzyme: Cardiolipin-specific deacylase 1, mitochondrial; found in 2 microbes, among them Saccharomyces cerevisiae, Schizosaccharomyces pombe; source RHEA
CL(18:1(11Z)/17:0/14:0/14:0) => 2-MLCL(18:1(11Z)/0:0/14:0/14:0); enzyme: Cardiolipin-specific deacylase 1, mitochondrial; found in 2 microbes, among them Saccharomyces cerevisiae, Schizosaccharomyces pombe; source RHEA
CL(18:1(11Z)/18:1(11Z)/18:1(11Z)/18:1(11Z)) => 2-MLCL(18:1(11Z)/0:0/18:1(11Z)/18:1(11Z)); enzyme: Cardiolipin-specific deacylase 1, mitochondrial; found in 2 microbes, among them Saccharomyces cerevisiae, Schizosaccharomyces pombe; source RHEA
CL(18:1(11Z)/18:1(11Z)/18:1(11Z)/18:1(9Z)) => 2-MLCL(18:1(11Z)/18:1(11Z)/18:1(11Z)/0:0); enzyme: Cardiolipin-specific deacylase 1, mitochondrial; found in 2 microbes, among them Saccharomyces cerevisiae, Schizosaccharomyces pombe; source RHEA
CL(18:1(11Z)/18:1(11Z)/18:1(9Z)/18:1(11Z)) => 2-MLCL(18:1(11Z)/0:0/18:1(9Z)/18:1(11Z)); enzyme: Cardiolipin-specific deacylase 1, mitochondrial; found in 2 microbes, among them Saccharomyces cerevisiae, Schizosaccharomyces pombe; source RHEA
CL(18:1(11Z)/18:1(11Z)/18:1(9Z)/18:1(9Z)) => 2-MLCL(18:1(11Z)/0:0/18:1(9Z)/18:1(11Z)); enzyme: Cardiolipin-specific deacylase 1, mitochondrial; found in 2 microbes, among them Saccharomyces cerevisiae, Schizosaccharomyces pombe; source RHEA
CL(18:1(11Z)/18:1(9Z)/18:1(11Z)/18:1(11Z)) => 2-MLCL(18:1(11Z)/18:1(11Z)/18:1(11Z)/0:0); enzyme: Cardiolipin-specific deacylase 1, mitochondrial; found in 2 microbes, among them Saccharomyces cerevisiae, Schizosaccharomyces pombe; source RHEA
CL(18:1(11Z)/18:1(9Z)/18:1(11Z)/18:1(9Z)) => 2-MLCL(18:1(11Z)/0:0/18:1(11Z)/18:1(9Z)); enzyme: Cardiolipin-specific deacylase 1, mitochondrial; found in 2 microbes, among them Saccharomyces cerevisiae, Schizosaccharomyces pombe; source RHEA
CL(18:1(11Z)/18:1(9Z)/18:1(9Z)/18:1(11Z)) => 2-MLCL(18:1(11Z)/0:0/18:1(9Z)/18:1(9Z)); enzyme: Cardiolipin-specific deacylase 1, mitochondrial; found in 2 microbes, among them Saccharomyces cerevisiae, Schizosaccharomyces pombe; source RHEA
CL(18:1(11Z)/18:1(9Z)/18:1(9Z)/18:1(9Z)) => 2-MLCL(18:1(11Z)/0:0/18:1(9Z)/18:1(9Z)); enzyme: Cardiolipin-specific deacylase 1, mitochondrial; found in 2 microbes, among them Saccharomyces cerevisiae, Schizosaccharomyces pombe; source RHEA
CL(18:1(11Z)/19:0/14:0/14:0) => 2-MLCL(18:1(11Z)/0:0/14:0/14:0); enzyme: Cardiolipin-specific deacylase 1, mitochondrial; found in 2 microbes, among them Saccharomyces cerevisiae, Schizosaccharomyces pombe; source RHEA
CL(18:1(11Z)/19:0/18:1(11Z)/19:0) => 2-MLCL(18:1(11Z)/0:0/18:1(11Z)/19:0); enzyme: Cardiolipin-specific deacylase 1, mitochondrial; found in 2 microbes, among them Saccharomyces cerevisiae, Schizosaccharomyces pombe; source RHEA
CL(18:1(11Z)/19:0/19:0/19:0) => 2-MLCL(18:1(11Z)/0:0/19:0/19:0); enzyme: Cardiolipin-specific deacylase 1, mitochondrial; found in 2 microbes, among them Saccharomyces cerevisiae, Schizosaccharomyces pombe; source RHEA
CL(18:1(9Z)/12:0(3-OH)/18:1(9Z)/12:0(3-OH)) => 2-MLCL(18:1(9Z)/12:0(3-OH)/18:1(9Z)/0:0); enzyme: Cardiolipin-specific deacylase 1, mitochondrial; found in 2 microbes, among them Saccharomyces cerevisiae, Schizosaccharomyces pombe; source RHEA
CL(18:1(9Z)/14:0/14:0/14:0) => 2-MLCL(18:1(9Z)/14:0/14:0/0:0); enzyme: Cardiolipin-specific deacylase 1, mitochondrial; found in 2 microbes, among them Saccharomyces cerevisiae, Schizosaccharomyces pombe; source RHEA
CL(18:1(9Z)/14:0/14:0/17:0cycw7c) => 2-MLCL(18:1(9Z)/14:0/14:0/0:0); enzyme: Cardiolipin-specific deacylase 1, mitochondrial; found in 2 microbes, among them Saccharomyces cerevisiae, Schizosaccharomyces pombe; source RHEA
CL(18:1(9Z)/14:0/14:0/18:1(9Z)) => 2-MLCL(18:1(9Z)/14:0/14:0/0:0); enzyme: Cardiolipin-specific deacylase 1, mitochondrial; found in 2 microbes, among them Saccharomyces cerevisiae, Schizosaccharomyces pombe; source RHEA
CL(18:1(9Z)/14:0/14:0/19:0cycv8c) => 2-MLCL(18:1(9Z)/14:0/14:0/0:0); enzyme: Cardiolipin-specific deacylase 1, mitochondrial; found in 2 microbes, among them Saccharomyces cerevisiae, Schizosaccharomyces pombe; source RHEA
CL(18:1(9Z)/14:0/17:0cycw7c/14:0) => 2-MLCL(18:1(9Z)/14:0/17:0cycw7c/0:0); enzyme: Cardiolipin-specific deacylase 1, mitochondrial; found in 2 microbes, among them Saccharomyces cerevisiae, Schizosaccharomyces pombe; source RHEA
CL(18:1(9Z)/14:0/17:0cycw7c/17:0cycw7c) => 2-MLCL(18:1(9Z)/14:0/17:0cycw7c/0:0); enzyme: Cardiolipin-specific deacylase 1, mitochondrial; found in 2 microbes, among them Saccharomyces cerevisiae, Schizosaccharomyces pombe; source RHEA
CL(18:1(9Z)/14:0/18:1(9Z)/14:0) => 2-MLCL(18:1(9Z)/0:0/18:1(9Z)/14:0); enzyme: Cardiolipin-specific deacylase 1, mitochondrial; found in 2 microbes, among them Saccharomyces cerevisiae, Schizosaccharomyces pombe; source RHEA
CL(18:1(9Z)/14:0/19:0cycv8c/14:0) => 2-MLCL(18:1(9Z)/14:0/19:0cycv8c/0:0); enzyme: Cardiolipin-specific deacylase 1, mitochondrial; found in 2 microbes, among them Saccharomyces cerevisiae, Schizosaccharomyces pombe; source RHEA
CL(18:1(9Z)/14:0/19:0cycv8c/19:0cycv8c) => 2-MLCL(18:1(9Z)/14:0/19:0cycv8c/0:0); enzyme: Cardiolipin-specific deacylase 1, mitochondrial; found in 2 microbes, among them Saccharomyces cerevisiae, Schizosaccharomyces pombe; source RHEA
CL(18:1(9Z)/15:0/18:1(9Z)/15:0) => 2-MLCL(18:1(9Z)/0:0/18:1(9Z)/15:0); enzyme: Cardiolipin-specific deacylase 1, mitochondrial; found in 2 microbes, among them Saccharomyces cerevisiae, Schizosaccharomyces pombe; source RHEA
CL(18:1(9Z)/15:0cyclo/14:0/15:0cyclo) => 2-MLCL(18:1(9Z)/15:0cyclo/14:0/0:0); enzyme: Cardiolipin-specific deacylase 1, mitochondrial; found in 2 microbes, among them Saccharomyces cerevisiae, Schizosaccharomyces pombe; source RHEA
CL(18:1(9Z)/15:0cyclo/14:0/18:1(9Z)) => 2-MLCL(18:1(9Z)/15:0cyclo/14:0/0:0); enzyme: Cardiolipin-specific deacylase 1, mitochondrial; found in 2 microbes, among them Saccharomyces cerevisiae, Schizosaccharomyces pombe; source RHEA
CL(18:1(9Z)/15:0cyclo/15:0cyclo/14:0) => 2-MLCL(18:1(9Z)/15:0cyclo/15:0cyclo/0:0); enzyme: Cardiolipin-specific deacylase 1, mitochondrial; found in 2 microbes, among them Saccharomyces cerevisiae, Schizosaccharomyces pombe; source RHEA
CL(18:1(9Z)/15:0cyclo/15:0cyclo/17:0cycw7c) => 2-MLCL(18:1(9Z)/15:0cyclo/15:0cyclo/0:0); enzyme: Cardiolipin-specific deacylase 1, mitochondrial; found in 2 microbes, among them Saccharomyces cerevisiae, Schizosaccharomyces pombe; source RHEA
CL(18:1(9Z)/15:0cyclo/15:0cyclo/19:0cycv8c) => 2-MLCL(18:1(9Z)/15:0cyclo/15:0cyclo/0:0); enzyme: Cardiolipin-specific deacylase 1, mitochondrial; found in 2 microbes, among them Saccharomyces cerevisiae, Schizosaccharomyces pombe; source RHEA
CL(18:1(9Z)/15:0cyclo/16:0/18:1(9Z)) => 2-MLCL(18:1(9Z)/15:0cyclo/16:0/0:0); enzyme: Cardiolipin-specific deacylase 1, mitochondrial; found in 2 microbes, among them Saccharomyces cerevisiae, Schizosaccharomyces pombe; source RHEA
CL(18:1(9Z)/15:0cyclo/16:1(9Z)/18:1(9Z)) => 2-MLCL(18:1(9Z)/15:0cyclo/16:1(9Z)/0:0); enzyme: Cardiolipin-specific deacylase 1, mitochondrial; found in 2 microbes, among them Saccharomyces cerevisiae, Schizosaccharomyces pombe; source RHEA
CL(18:1(9Z)/15:0cyclo/17:0cycw7c/15:0cyclo) => 2-MLCL(18:1(9Z)/15:0cyclo/17:0cycw7c/0:0); enzyme: Cardiolipin-specific deacylase 1, mitochondrial; found in 2 microbes, among them Saccharomyces cerevisiae, Schizosaccharomyces pombe; source RHEA
CL(18:1(9Z)/15:0cyclo/17:0cycw7c/17:0cycw7c) => 2-MLCL(18:1(9Z)/15:0cyclo/17:0cycw7c/0:0); enzyme: Cardiolipin-specific deacylase 1, mitochondrial; found in 2 microbes, among them Saccharomyces cerevisiae, Schizosaccharomyces pombe; source RHEA
CL(18:1(9Z)/15:0cyclo/17:0cycw7c/18:1(9Z)) => 2-MLCL(18:1(9Z)/15:0cyclo/17:0cycw7c/0:0); enzyme: Cardiolipin-specific deacylase 1, mitochondrial; found in 2 microbes, among them Saccharomyces cerevisiae, Schizosaccharomyces pombe; source RHEA
CL(18:1(9Z)/15:0cyclo/18:1(9Z)/14:0) => 2-MLCL(18:1(9Z)/0:0/18:1(9Z)/14:0); enzyme: Cardiolipin-specific deacylase 1, mitochondrial; found in 2 microbes, among them Saccharomyces cerevisiae, Schizosaccharomyces pombe; source RHEA
CL(18:1(9Z)/15:0cyclo/18:1(9Z)/15:0cyclo) => 2-MLCL(18:1(9Z)/15:0cyclo/18:1(9Z)/0:0); enzyme: Cardiolipin-specific deacylase 1, mitochondrial; found in 2 microbes, among them Saccharomyces cerevisiae, Schizosaccharomyces pombe; source RHEA
CL(18:1(9Z)/15:0cyclo/18:1(9Z)/16:0) => 2-MLCL(18:1(9Z)/0:0/18:1(9Z)/16:0); enzyme: Cardiolipin-specific deacylase 1, mitochondrial; found in 2 microbes, among them Saccharomyces cerevisiae, Schizosaccharomyces pombe; source RHEA
CL(18:1(9Z)/15:0cyclo/18:1(9Z)/16:1(9Z)) => 2-MLCL(18:1(9Z)/0:0/18:1(9Z)/16:1(9Z)); enzyme: Cardiolipin-specific deacylase 1, mitochondrial; found in 2 microbes, among them Saccharomyces cerevisiae, Schizosaccharomyces pombe; source RHEA
CL(18:1(9Z)/15:0cyclo/18:1(9Z)/17:0cycw7c) => 2-MLCL(18:1(9Z)/15:0cyclo/18:1(9Z)/0:0); enzyme: Cardiolipin-specific deacylase 1, mitochondrial; found in 2 microbes, among them Saccharomyces cerevisiae, Schizosaccharomyces pombe; source RHEA
CL(18:1(9Z)/15:0cyclo/18:1(9Z)/18:1(9Z)) => 2-MLCL(18:1(9Z)/0:0/18:1(9Z)/18:1(9Z)); enzyme: Cardiolipin-specific deacylase 1, mitochondrial; found in 2 microbes, among them Saccharomyces cerevisiae, Schizosaccharomyces pombe; source RHEA
CL(18:1(9Z)/15:0cyclo/18:1(9Z)/19:0cycv8c) => 2-MLCL(18:1(9Z)/0:0/18:1(9Z)/19:0cycv8c); enzyme: Cardiolipin-specific deacylase 1, mitochondrial; found in 2 microbes, among them Saccharomyces cerevisiae, Schizosaccharomyces pombe; source RHEA
CL(18:1(9Z)/15:0cyclo/19:0cycv8c/15:0cyclo) => 2-MLCL(18:1(9Z)/15:0cyclo/19:0cycv8c/0:0); enzyme: Cardiolipin-specific deacylase 1, mitochondrial; found in 2 microbes, among them Saccharomyces cerevisiae, Schizosaccharomyces pombe; source RHEA
CL(18:1(9Z)/15:0cyclo/19:0cycv8c/18:1(9Z)) => 2-MLCL(18:1(9Z)/15:0cyclo/19:0cycv8c/0:0); enzyme: Cardiolipin-specific deacylase 1, mitochondrial; found in 2 microbes, among them Saccharomyces cerevisiae, Schizosaccharomyces pombe; source RHEA
CL(18:1(9Z)/15:0cyclo/19:0cycv8c/19:0cycv8c) => 2-MLCL(18:1(9Z)/15:0cyclo/19:0cycv8c/0:0); enzyme: Cardiolipin-specific deacylase 1, mitochondrial; found in 2 microbes, among them Saccharomyces cerevisiae, Schizosaccharomyces pombe; source RHEA
CL(18:1(9Z)/16:0/14:0/14:0) => 2-MLCL(18:1(9Z)/0:0/14:0/14:0); enzyme: Cardiolipin-specific deacylase 1, mitochondrial; found in 2 microbes, among them Saccharomyces cerevisiae, Schizosaccharomyces pombe; source RHEA
CL(18:1(9Z)/16:0/14:0/16:0) => 2-MLCL(18:1(9Z)/0:0/14:0/14:0); enzyme: Cardiolipin-specific deacylase 1, mitochondrial; found in 2 microbes, among them Saccharomyces cerevisiae, Schizosaccharomyces pombe; source RHEA
CL(18:1(9Z)/16:0/14:0/18:1(9Z)) => 2-MLCL(18:1(9Z)/0:0/14:0/14:0); enzyme: Cardiolipin-specific deacylase 1, mitochondrial; found in 2 microbes, among them Saccharomyces cerevisiae, Schizosaccharomyces pombe; source RHEA
CL(18:1(9Z)/16:0/16:0/14:0) => 2-MLCL(18:1(9Z)/16:0/16:0/0:0); enzyme: Cardiolipin-specific deacylase 1, mitochondrial; found in 2 microbes, among them Saccharomyces cerevisiae, Schizosaccharomyces pombe; source RHEA
CL(18:1(9Z)/16:0/16:0/17:0cycw7c) => 2-MLCL(18:1(9Z)/16:0/16:0/0:0); enzyme: Cardiolipin-specific deacylase 1, mitochondrial; found in 2 microbes; source RHEA
CL(18:1(9Z)/16:0/16:0/19:0cycv8c) => 2-MLCL(18:1(9Z)/16:0/16:0/0:0); enzyme: Cardiolipin-specific deacylase 1, mitochondrial; found in 2 microbes, among them Saccharomyces cerevisiae, Schizosaccharomyces pombe; source RHEA
CL(18:1(9Z)/16:0/16:1(9Z)/18:1(9Z)) => 2-MLCL(18:1(9Z)/0:0/16:1(9Z)/18:1(9Z)); enzyme: Cardiolipin-specific deacylase 1, mitochondrial; found in 2 microbes, among them Saccharomyces cerevisiae, Schizosaccharomyces pombe; source RHEA
CL(18:1(9Z)/16:0/17:0cycw7c/16:0) => 2-MLCL(18:1(9Z)/0:0/17:0cycw7c/16:0); enzyme: Cardiolipin-specific deacylase 1, mitochondrial; found in 2 microbes, among them Saccharomyces cerevisiae, Schizosaccharomyces pombe; source RHEA
CL(18:1(9Z)/16:0/17:0cycw7c/17:0cycw7c) => 2-MLCL(18:1(9Z)/0:0/17:0cycw7c/16:0); enzyme: Cardiolipin-specific deacylase 1, mitochondrial; found in 2 microbes, among them Saccharomyces cerevisiae, Schizosaccharomyces pombe; source RHEA
CL(18:1(9Z)/16:0/17:0cycw7c/18:1(9Z)) => 2-MLCL(18:1(9Z)/0:0/17:0cycw7c/16:0); enzyme: Cardiolipin-specific deacylase 1, mitochondrial; found in 2 microbes, among them Saccharomyces cerevisiae, Schizosaccharomyces pombe; source RHEA
CL(18:1(9Z)/16:0/18:1(9Z)/14:0) => 2-MLCL(18:1(9Z)/0:0/18:1(9Z)/14:0); enzyme: Cardiolipin-specific deacylase 1, mitochondrial; found in 2 microbes, among them Saccharomyces cerevisiae, Schizosaccharomyces pombe; source RHEA
CL(18:1(9Z)/16:0/18:1(9Z)/16:0) => 2-MLCL(18:1(9Z)/0:0/18:1(9Z)/16:0); enzyme: Cardiolipin-specific deacylase 1, mitochondrial; found in 2 microbes, among them Saccharomyces cerevisiae, Schizosaccharomyces pombe; source RHEA